The signaling pathway of the molecular mechanism of NT21MP in glioma
N-terminal polypeptide derived from vMIP-II exerts its antitumor activity by inhibiting the CXCR4 pathway in human glioma. Qingling Yang, et al. Int J Oncol. 2017 Apr;50(4):1160-1174. PMC5363877, F11

Possible Mus musculus genes, matched automatically to the figure's text: Cxcr4, Bak1, Bc1
